Benzonitrile degradation pathway (EAWAG Biocatalysis/Biodegradation Database)

Benzonitrile Pathway Map
This pathway was started by Fangyi Zhao and completed by Ryan McLeish and Dong Jun Oh University of Minnesota.
Benzonitrile is used as a solvent and chemical intermediate in the pharmaceutical, dyestuffs and rubber industries. It is highly toxic and harmful in contact with skin. The microbial degradation of benzonitrile proceeds through two enzymatic pathways. One is the nitrilase pathway, in which nitrilase directly converts benzonitrile to benzoate and ammonia (Kobayashi et al., 1989). In the other pathway, this conversion proceeds by a combination of nitrile hydratase and amidase (Kobayashi et al., 1993).
Organisms known to start this pathway: Klebsiella pneumoniae; Rhodococcus rhodochrous J1.

Reactions in order from the starting compound:
1. Benzonitrile (N#Cc1ccccc1) + H2O => Benzamide (NC(=O)c1ccccc1); catalysed by nitrile hydratase (EC 4.2.1.84); reference: Nawaz MS, Heinze TM, Cerniglia CE. Appl Environ Microbiol (1992) 58(1): 27-31.
2. Benzonitrile (N#Cc1ccccc1) + 2H2O => Benzoate ([O-]C(=O)c1ccccc1) + NH4+; catalysed by nitrilase (EC 3.5.5.1); rule bt0030: Nitrile to Carboxylate; reference: Kobayashi M, Nagasawa T, Yamada H. Eur J Biochem (1989) 182(2): 349-56.
3. Benzamide (NC(=O)c1ccccc1) + H2O => Benzoate ([O-]C(=O)c1ccccc1) + NH4+; catalysed by amidase (EC 3.5.1.4); rule bt0027: primary Amide to Carboxylate; reference: Nawaz MS, Heinze TM, Cerniglia CE. Appl Environ Microbiol (1992) 58(1): 27-31.

Text map:
             Benzonitrile   Benzonitrile
              Rhodococcus    Klebsiella
            rhodochrous J1   pneumoniae
                   |              |
                   |              |
                   |              | nitrile hydratase
                   |              |
         nitrilase |              |
                   |              v
                   |          Benzamide
                   |              |
                   |              |
                   |              | amidase
                   |              |
                   |              |
                   v              |
                Benzoate <--------+
                   |
                   |
                   |
                   |
                   v
                to the
           Benzoate Pathway